lycopaoctaene (cpd34543) in ModelSEED biochemistry

formula C40H66, charge 0, mass 546.961; SMILES CC(C)=CCC/C(C)=C/CC/C(C)=C/CC/C(C)=C/CC/C=C(\C)CC/C=C(\C)CC/C=C(\C)CCC=C(C)C; InChIKey BGVXBZXEFXMRGJ-DPOFWPLISA-N

Synonyms: (6E,10E,14E,18E,22E,26E)-2,6,10,14,19,23,27,31-octamethyl-2,6,10,14,18,22,26,30-dotriacontaoctaene; (6E,10E,14E,18E,22E,26E)-2,6,10,14,19,23,27,31-octamethyldotriaconta-2,6,10,14,18,22,26,30-octaene; 15,15'-dihydrophytoene; 7,7',8,8',11,11',12,12',15,15'-decahydro-psi,psi-carotene; all-trans-lycopaoctaene; lycopersene

MetaCyc CPD-20653; ChEBI 142538

Formed in:
- NADPH + H+ + Prephytoene diphosphate => NADP + PPi + lycopaoctaene (rxn41715)
- NADPH + H+ + 2 Geranylgeranyl diphosphate => NADP + 2 PPi + lycopaoctaene (rxn43861)
- NADH + H+ + 2 Geranylgeranyl diphosphate => NAD + 2 PPi + lycopaoctaene (rxn54576)
- NADH + H+ + Prephytoene diphosphate => NAD + PPi + lycopaoctaene (rxn54577)
Consumed in:
- 2 Donor-H2 + lycopaoctaene <=> 2 Acceptor + (2E6E,10E,14E,18E,22E)-lycopahexaene (rxn46290)